Organism: Bacillus thuringiensis subsp. konkukian (strain 97-27)

Sub-pathway: D-ribose 5-phosphate from D-ribulose 5-phosphate (non-oxidative stage)
Step 1 of 1: Ribose-5-phosphate isomerase A, gene rpiA (BT9727_2554), UniProt Q6HHU6, EC 5.3.1.6
  aldehydo-D-ribose 5-phosphate = D-ribulose 5-phosphate [RHEA:14657]
  Evidence for the pathway: by sequence model

Sub-pathway: D-glyceraldehyde 3-phosphate and beta-D-fructose 6-phosphate from D-ribose 5-phosphate and D-xylulose 5-phosphate (non-oxidative stage)
Step 2 of 3: Transaldolase, gene tal (BT9727_0581), UniProt Q6HNE4, EC 2.2.1.2
  D-sedoheptulose 7-phosphate + D-glyceraldehyde 3-phosphate = D-erythrose 4-phosphate + beta-D-fructose 6-phosphate [RHEA:17053]
  Location: Cytoplasm
  Function: Transaldolase involved in the non-oxidative phase in the pentose phosphate pathway. Catalyzes the reversible conversion of sedoheptulose-7-phosphate and D-glyceraldehyde 3-phosphate into erythrose-4-phosphate and beta-D-fructose 6-phosphate. Transaldolase is important for the balance of metabolites in the pentose-phosphate pathway.
  Evidence for the pathway: by sequence model

Pathway: pentose phosphate pathway (carbohydrate degradation) in Bacillus thuringiensis subsp. konkukian (strain 97-27).
